Biosynthesis of Phosphonic and Phosphinic Acid Natural Products
Biosynthesis of Phosphonic and Phosphinic Acid Natural Products. William W. Metcalf, et al. Annu Rev Biochem. ;78:65-94. PMC2729427, F2

A. Biosynthetic pathway for AEP. B. Originally proposed mechanism for PEP mutase involving nucleophilic catalysis. C. Most recent proposed mechanism, involving a dissociative process with a metaphosphate intermediate.
